Category: Autosomal Dominant Familial Dystonia
Organism: Homo sapiens
Source: DisGeNet, disease

Members (7):
- ALDH5A1, GLRA1, GNAL, KMT2B, PRKRA, THAP1, TOR1A